L-isoleucine biosynthesis in Sulfolobus acidocaldarius (strain ATCC 33909 / DSM 639 / JCM 8929 / NBRC 15157 / NCIMB 11770)

Class: Amino-acid biosynthesis

Sub-pathway: 2-oxobutanoate from pyruvate
Step 1 of 3: (R)-citramalate synthase, gene cimA (Saci_2325), UniProt Q4J6H1, EC 2.3.3.21
  pyruvate + acetyl-CoA + H2O => (3R)-citramalate + CoA + H(+) [RHEA:19045] PMID:31330039
  Regulation: Inhibited by isoleucine.
  Evidence for the pathway: experimental (PMID:31330039)

Sub-pathway: L-isoleucine from 2-oxobutanoate
Step 2 of 4: Ketol-acid reductoisomerase (NADP(+)), gene ilvC (Saci_1559), UniProt Q4J8K9, EC 1.1.1.86
  (2R)-2,3-dihydroxy-3-methylbutanoate + NADP(+) = (2S)-2-acetolactate + NADPH + H(+) [RHEA:22068]
  (2R,3R)-2,3-dihydroxy-3-methylpentanoate + NADP(+) = (S)-2-ethyl-2-hydroxy-3-oxobutanoate + NADPH + H(+) [RHEA:13493]
  Cofactors: Mg(2+)
  Function: Involved in the biosynthesis of branched-chain amino acids (BCAA). Catalyzes an alkyl-migration followed by a ketol-acid reduction of (S)-2-acetolactate (S2AL) to yield (R)-2,3-dihydroxy-isovalerate. In the isomerase reaction, S2AL is rearranged via a Mg-dependent methyl migration to produce 3-hydroxy-3-methyl-2-ketobutyrate (HMKB). In the reductase reaction, this 2-ketoacid undergoes a metal-dependent reduction by NADPH to yield (R)-2,3-dihydroxy-isovalerate.
  Evidence for the pathway: by sequence model
Step 3 of 4: Dihydroxy-acid dehydratase, gene ilvD (Saci_1715), UniProt Q4J860, EC 4.2.1.9
  (2R)-2,3-dihydroxy-3-methylbutanoate => 3-methyl-2-oxobutanoate + H2O [RHEA:24809]
  (2R,3R)-2,3-dihydroxy-3-methylpentanoate => (S)-3-methyl-2-oxopentanoate + H2O [RHEA:27694]
  Cofactors: [2Fe-2S] cluster, Mg(2+)
  Function: Functions in the biosynthesis of branched-chain amino acids. Catalyzes the dehydration of (2R,3R)-2,3-dihydroxy-3-methylpentanoate (2,3-dihydroxy-3-methylvalerate) into 2-oxo-3-methylpentanoate (2-oxo-3-methylvalerate) and of (2R)-2,3-dihydroxy-3-methylbutanoate (2,3-dihydroxyisovalerate) into 2-oxo-3-methylbutanoate (2-oxoisovalerate), the penultimate precursor to L-isoleucine and L-valine, respectively.
  Evidence for the pathway: by sequence model
